A KEGG ortholog group

Pathways
* Flagellar assembly (map02040)

Functional classification
* KEGG Orthology (KO) > Brite Hierarchies > Protein families: signaling and cellular processes > Bacterial motility proteins
* Bacterial motility proteins > Flagellar system > Flagellar assembly proteins > Rod and hook

This ortholog is flagellar hook-associated protein 3 FlgL.
KEGG ortholog K02397
Symbol: flgL

Genes in model organisms
* Escherichia coli K-12 MG1655: flgL
* Bacillus subtilis subsp. subtilis 168: flgL
* Pseudomonas aeruginosa PAO1: flgL

Cross-references
* COG: COG1344

References
* Homma M et al. Flagellar hook and hook-associated proteins of Salmonella typhimurium and their relationship to other axial components of the flagellum. J Mol Biol 213:819-32 (1990) PMID:2193164
